Pathway figure: EGFR-dependent MAPK activation
Paper: Estrogen Signaling via a Linear Pathway Involving Insulin-Like Growth Factor I Receptor, Matrix Metalloproteinases, and Epidermal Growth Factor Receptor to Activate Mitogen-Activated Protein Kinase in MCF-7 Breast Cancer Cells. Robert X.-D. Song, et al. Endocrinology. ;148(8):4091-4101. PMC2727866, F1
Candidate Homo sapiens genes, from OCR of the figure and alias matching: LPA, EGFR, IGF1R, HBEGF

Caption: Model for EGFR-dependent MAPK activation. EGFR acts as a central point linking all upstream ligand signals on MAPK activation. The ligands that lead to the EGFR-dependent MAPK activation can be lysophosphatidic acid (LPA), endothelin, carbachol, angiotensin, bradykinin, GH, prolactin, integrin, and IGF-I. All ligands mediated by their membrane receptors induced MAPK activation via a linear activation of MMP2 and -9, cleavage of HB-EGF, and activation of the EGFR. The circle on the right is our proposed pathway of E2-induced MAPK activation. The E2/ERα complex on the cell membrane interacts with IGF-IR and co-opts the IGF-IR pathway to signal through MMP2 and -9, HB-EGF, and the EGFR, leading to the MAPK activation.
